nitrite reductase (NADH) small subunit
KEGG ortholog K00363
Symbol: nirD
EC: 1.7.1.15

Reactions catalysed
- Ammonia + 3 NAD+ + 2 H2O <=> Nitrite + 3 NADH + 3 H+ (R00787)

Pathways
- Nitrogen metabolism (map00910)
- Metabolic pathways (map01100)
- Microbial metabolism in diverse environments (map01120)
- Nitrogen cycle (map01310)

Modules
- Dissimilatory nitrate reduction, nitrate => ammonia (M00530)

Functional classification
- Enzymes > 1. Oxidoreductases > 1.7  Acting on other nitrogenous compounds as donors > 1.7.1  With NAD+ or NADP+ as acceptor > 1.7.1.15  nitrite reductase (NADH)

Genes in model organisms
- Escherichia coli K-12 MG1655: nirD
- Mycobacterium tuberculosis H37Rv: nirD
- Pseudomonas aeruginosa PAO1: nirD

Cross-references
- COG: COG2146

References
- Harborne NR et al. Transcriptional control, translation and function of the products of the five open reading frames of the Escherichia coli nir operon. Mol Microbiol 6:2805-13 (1992) PMID:1435259
